Class A/1 (Rhodopsin-like receptors)

Organism: Homo sapiens
Source: Reactome R-HSA-373076; GO: G protein-coupled receptor signaling pathway (GO:0007186)

Rhodopsin-like receptors (class A/1) are the largest group of GPCRs and are the best studied group from a functional and structural point of view. They show great diversity at the sequence level and thus, can be subdivided into 19 subfamilies (Subfamily A1-19) based on a phylogenetic analysis (Joost P and Methner A, 2002). They represent members which include hormone, light and neurotransmitter receptors and encompass a wide range of functions including many autocrine, paracrine and endocrine processes.
References, PMID: 12429062, 16902930

Parent pathway: GPCR ligand binding
Contains the pathways:
- Free fatty acid receptors
- Nucleotide-like (purinergic) receptors
- Hydroxycarboxylic acid-binding receptors
- Hormone ligand-binding receptors
- Opsins
- Peptide ligand-binding receptors
- Eicosanoid ligand-binding receptors
- Amine ligand-binding receptors
- Lysosphingolipid and LPA receptors

Steps (the source gives no order):

Step 1: G-protein coupled bile acid receptor binds lithocholic acid
Bile acids [extracellular region] + GPBAR1 [plasma membrane] → GPBAR1: Bile acids [plasma membrane]
The G-protein coupled bile acid receptor (GPBAR1) responds to several bile acids the most potent being lithocholic acid. Primary bile acids are acidic sterols synthesized from cholesterol in the liver where they are conjugated with glycine or taurine. Following synthesis bile acids are stored in the gall bladder and secreted into the duodenum where they facilitate solubilization and absorption of lipid-soluble vitamins and dietary fats. Bile acids can also regulate expression of various transport proteins and enzymes through the binding and activation of nuclear receptors, particularly FXR.
Where:
  Bile acids = any of DCA, LCHA, CDCA, CCA
  DCA = deoxycholate
  LCHA = lithocholate
  CDCA = chenodeoxycholate
  CCA = cholate
  GPBAR1: Bile acids = complex of Bile acids, GPBAR1
References, PMID: 12524422, 10334992, 1591235
Leads on, in another pathway, to: ADORA2B:Ade-Rib binds heterometric G-protein Gs (in ADORA2B mediated anti-inflammatory cytokines production); Liganded Gs-activating GPCRs bind inactive heterotrimeric Gs (in G alpha (s) signalling events)

Step 2: PAF receptor binds platelet activating factor
PAF [extracellular region] + PTAFR [plasma membrane] → PAF receptor:PAF [plasma membrane]
Platelet-activating factor (PAF, AGEPC, acetyl-glyceryl-ether-phosphorylcholine) is a potent phospholipid activator and mediator of many leukocyte functions, including platelet aggregation, inflammation, and anaphylaxis. It is an important mediator of bronchoconstriction. It causes platelets to aggregate and blood vessels to dilate so is important to the process of hemostasis. The PAF receptor (Ye RD et al, 1991) shows structural characteristics of the rhodopsin gene family and binds platelet-activating factor (PAF). The activity of this receptor is mediated by coupling with the G protein alpha q subunit which stimulates PLC-beta which can cleave PIP2 to form secondary messengers (Deo DD et al, 2004).
Where:
  PAF = 2-O-acetyl-1-O-octadecyl-sn-glycero-3-phosphocholine
  PAF receptor:PAF = complex of PAF, PTAFR
References, PMID: 1656963, 14617636

Step 3: SUCNR1 binds SUCCA
SUCNR1 [plasma membrane] + SUCCA [extracellular region] → SUCNR1:SUCCA [plasma membrane]
SUCNR1 (GPR91) is activated by the citric acid cycle intermediate succinate (SUCCA) (He et al. 2004), signalling via Gi to have a role in the stimulation of hematopoietic progenitor cell (HPC) growth (Hakak et al. 2009).
Where:
  SUCCA = succinate(2-)
  SUCNR1:SUCCA = complex of SUCNR1, SUCCA
References, PMID: 15141213, 19204147
Leads on, in another pathway, to: Liganded Gi-activating GPCRs bind inactive heterotrimeric G-protein Gi (in G alpha (i) signalling events)

Step 4: CNRs bind CNR agonists
CNR agonists [extracellular region] + CNRs [plasma membrane] → CNRs:CNR agonists [plasma membrane]
Dronabinol is a synthetic form of delta-9-tetrahydrocannabinol, the primary psychoactive component of cannabis (marijuana). It elicits its effects through weak partial agonist activity at cannabinoid-1 (CNR1, CB1) and cannabinoid-2 (CNR2, CB2) receptors and is used in the treatment of anorexia associated with weight loss in patients with AIDS, and nausea and vomiting associated with cancer chemotherapy in patients who fail to respond adequately to conventional antiemetic treatments (Davis et al. 2007). Nabilone is an analogue of dronabinol and elicits its effects through weak partial agonist activity at CNR1 and CNR2 receptors. Nabilone is indicated for the treatment of the nausea and vomiting associated with cancer chemotherapy in patients who fail to respond adequately to conventional antiemetic treatments (Davis et al. 2007).
Where:
  CNR agonists = any of dronabinol, nabilone
  dronabinol = Δ9-tetrahydrocannabinol [Guide to Pharmacology:2424]
  nabilone = nabilone [Guide to Pharmacology:9071]
  CNRs = any of CNR1, CNR2, GPR55
  CNRs:CNR agonists = complex of CNR agonists, CNRs
References, PMID: 17139494

Step 5: GPR4, GPR65, GPR132 and OGR1 are pH sensing receptors
pH sensing receptors [plasma membrane] + H+ [extracellular region] → pH sensing receptors:H+ [plasma membrane]
The subfamily of G protein-coupled receptors comprising GPR4, OGR1, TDAG8, and G2A was originally characterized as a group of proteins mediating biological responses to the lipid messengers sphingosylphosphorylcholine (SPC), lysophosphatidylcholine (LPC), and psychosine. This was later replaced by reports that OGR1 and GPR4 sense acidic pH. GPR4, OGR1, and TDAG8 are now considered as proton-sensing receptors.
Where:
  pH sensing receptors = any of GPR4, GPR65, GPR68, GPR132
  pH sensing receptors:H+ = complex of pH sensing receptors, H+
References, PMID: 17118800, 12955148, 17462861, 15326175, 15280385
Leads on, in another pathway, to: Liganded Gq-activating GPCRs bind inactive heterotrimeric Gq (in G alpha (q) signalling events)

Step 6: GPR35 binds kynurenic acid
kynurenate [extracellular region] + GPR35 [plasma membrane] → GPR35:Kynurenic acid [plasma membrane]
GPR35 is expressed both in neurons and other cells (including glia, macrophages and monocytes). KYNA has been proposed as the endogenous agonist of GPR35 (Wang et al. 2006).
Kynurenic acid (KYNA) is a tryptophan metabolite (Moroni 1999). It can selectively antagonize NMDA type glutamate receptors (Perkins & Stone 1982).
Where:
  GPR35:Kynurenic acid = complex of kynurenate, GPR35
References, PMID: 10443567, 6215086, 16754668, 22215208

Step 7: N-arachidonyl glycine receptor GPR18 binds N-arachidonyl glycine
GPR18 [plasma membrane] + NAGLY [extracellular region] → GPR18:NAGLY [plasma membrane]
GPR18 (GPRW) is a receptor for the biologically active anandamide derivative n-arachidonyl glycine.
Where:
  NAGLY = N-arachidonoylglycine
  GPR18:NAGLY = complex of GPR18, NAGLY
References, PMID: 16844083
Leads on, in another pathway, to: Liganded Gi-activating GPCRs bind inactive heterotrimeric G-protein Gi (in G alpha (i) signalling events)

Step 8: HCAR2 binds HCAR2 ligands
HCAR2 ligands [extracellular region] + HCAR2 [plasma membrane] → HCAR2:HCAR2 ligands [plasma membrane]
HCAR2 (Niacin receptor 1, GPR109A) is activated by 3-hydroxybutyric acid (Taggart et al. 2005) and niacin (nicotinic acid) (Wise et al. 2003).
Where:
  HCAR2 ligands = any of 3-hydroxybutyric acid, NCA
  NCA = nicotinate
  HCAR2:HCAR2 ligands = complex of HCAR2 ligands, HCAR2
References, PMID: 12522134, 15929991
Leads on, in another pathway, to: Liganded Gi-activating GPCRs bind inactive heterotrimeric G-protein Gi (in G alpha (i) signalling events)

Step 9: Cannabinoid receptors can bind cannabinoids
Cannabinoids [extracellular region] + CNRs [plasma membrane] → CNRs:Cannabinoids [plasma membrane]
The cannabinoid receptors are a class of receptors within the G-protein coupled receptor superfamily. Their ligands are known as cannabinoids or endocannabinoids depending on whether they come from external or internal (endogenous) sources, respectively (Howlett et al. 2002). Endocannabinoids serve as intercellular lipid messengers, signaling molecules that are released from one cell and activate the cannabinoid receptors present on other cells.
Cannabinoid type 1 (CB1) receptors (Gerrard et al. 1990) are thought to be the most widely expressed G-protein coupled receptors in the brain, lungs, liver and kidneys. Endocannabinoids released from the depolarized neuron bind to CB1 receptors in the pre-synaptic neuron and cause a reduction in GABA release.
CB2 receptors (Munro et al. 1993) are mainly expressed on T cells of the immune system, on macrophages and B cells, and in hematopoietic cells. Current research suggests that these receptors play a role in nociception, or the perception of pain.
Both receptors' activity is mediated by coupling to the G protein alpha i/o subunit, which inhibits adenylyl cyclase (Bouaboula et al. 1995, Bayewitch et al. 1995).
GPR55 is activated by plant cannabinoids and the endocannabinoids 2-arachidonoyl glycerol (2-AG) and anandamide (AEA), leading to suggestions that it should be renamed CB3. However GPR55 has also been reported as a receptor for LPI and its derivative 2-Arachidonoyl-sn-glycero-3-phosphoinositol. 2-AG binds to the CB1 and CB2 receptors with similar affinity, acting as a full agonist (Ryberg et al. 2007).
Where:
  Cannabinoids = any of AEA, 2AG
  AEA = anandamide
  2AG = 2-arachidonoylglycerol
  CNRs:Cannabinoids = complex of Cannabinoids, CNRs
References, PMID: 7498464, 18845565, 2263478, 7775459, 7689702, 17876302, 12037135
Leads on, in another pathway, to: Liganded Gi-activating GPCRs bind inactive heterotrimeric G-protein Gi (in G alpha (i) signalling events)

Step 10: GPR183 binds 7alpha,25-dihydroxycholesterol
GPR183 [plasma membrane] + 7a,25-OHC [extracellular region] → GPR183:7alpha,25-dihydroxycholesterol [plasma membrane]
GPR183 (Epstein-Barr virus-induced gene 2, EBI2) is a G protein-coupled receptor that is expressed in peripheral blood mononuclear cells and the CNS. It is activated by the oxysterol 7-alpha-25-dihydroxycholesterol (7A25HC) (Hannedouche et al. 2011). EBI2 is coupled exclusively to Gi (Rosenkilde et al. 2006).
Where:
  7a,25-OHC = 7alpha,25-dihydroxycholesterol
  GPR183:7alpha,25-dihydroxycholesterol = complex of GPR183, 7a,25-OHC
References, PMID: 16540462, 27166278, 21796212
Leads on, in another pathway, to: Liganded Gi-activating GPCRs bind inactive heterotrimeric G-protein Gi (in G alpha (i) signalling events)

Step 11: CMKLR1 binds Resolvin E1
CMKLR1 [plasma membrane] + 18(S)-RvE1, 18(R)-RvE1 [extracellular region] → Resolvin E1:CMKLR1 [plasma membrane]
Chemokine-like receptor 1 (CMKLR1, ERV1, CHEMR23, DEZ) is activated by the essentil fatty acid-derived, pro-inflammation resolving ligand resolvin E1 (RvE1), which is the result of sequential enzymatic conversion of the omega-3 fatty acid eicosapentaenoic acid (EPA) by aspirin-modified cyclooxygenase or cytochrome P450 and 5-lipoxygenase. RvE1 is produced in both 18(S)- and 18(R)-stereoisomeric forms (Arita et al. 2005, 2007).
CMKLR1 is also reported to be a receptor for chemerin (Wittamer et al. 2003) and RvE1 is reported to be a partial agonist for Leukotriene B4 receptor 1 (LTB4R, BLT1, CMKRL1) (Arita et al. 2007).
CMKLR1 signals via the Akt/rS6/mTOR pathway (Ohira et al. 2010). This RvE1 mediated signaling influences is believed to actively promote the resolution of inflammation (Freire et al. 2017).
Where:
  18(S)-RvE1, 18(R)-RvE1 = any of 18(S)-RvE1, 18(R)-RvE1
  18(S)-RvE1 = (18S)-resolvin E1(1-)
  18(R)-RvE1 = resolvin E1(1-)
  Resolvin E1:CMKLR1 = complex of CMKLR1, 18(S)-RvE1, 18(R)-RvE1
References, PMID: 19906641, 15753205, 26650439, 27994073, 14530373, 17339491
Follows, from another pathway: 18(S)-RvE1, E2 and E3 translocate from cytosol to extracellular region (in Biosynthesis of E-series 18(S)-resolvins); 18(R)-RvE1, E2 and E3 translocate from cytosol to extracellular region (in Biosynthesis of E-series 18(R)-resolvins)

Step 12: Melatonin receptors can bind melatonin
MLT [extracellular region] + Melatonin receptors [plasma membrane] → Melatonin receptors:melatonin [plasma membrane]
Melatonin (N-acetyl-5-methoxytryptamine) is a natural hormone produced by the pineal gland that is involved in the regulation of circadian rhythms. These actions are mediated by melatonin receptors. Melatonin can also function as a powerful antioxidant in the protection of nuclear and mitochondrial DNA.There are two melatonin receptors in humans, MT1 (Mel1a, MTNR1A) and MT2 (Mel1b, MTNR1B). Their actions are mediated by coupling with the G protein alpha i/o subunits to inhibit adenylyl cyclase (Reppert SM et al, 1994: Reppert SM et al, 1995).
Where:
  MLT = melatonin
  Melatonin receptors = any of MTNR1A, MTNR1B
  Melatonin receptors:melatonin = complex of MLT, Melatonin receptors
References, PMID: 7568007, 7946354

Step 13: Zinc is an agonist of GPR39
GPR39 [plasma membrane] + Zn2+ [extracellular region] → GPR39:Zn2+ [plasma membrane]
Zn2+ is a potent and effective agonist of GPR39, signaling effectively through the Gq pathway (Holst et al. 2004, 2007) and Gs (Zhang et al. 2005, Holst et al. 2007).
Where:
  GPR39:Zn2+ = complex of GPR39, Zn2+
References, PMID: 15383539, 18588883, 16284174, 16959833
Leads on, in another pathway, to: ADORA2B:Ade-Rib binds heterometric G-protein Gs (in ADORA2B mediated anti-inflammatory cytokines production); Liganded Gq-activating GPCRs bind inactive heterotrimeric Gq (in G alpha (q) signalling events); Liganded Gs-activating GPCRs bind inactive heterotrimeric Gs (in G alpha (s) signalling events)

Step 14: OXGR1 binds 2OG
2OG [extracellular region] + OXGR1 [plasma membrane] → OXGR1:2OG [plasma membrane]
Originally described as GPR80 and classified as a purinergic receptor, OXGR1 has now been shown to bind 2-oxoglutarate (2OG, alpha-ketoglutarate).
Where:
  2OG = 2-oxoglutarate(2-)
  OXGR1:2OG = complex of 2OG, OXGR1
References, PMID: 15141213
Leads on, in another pathway, to: Liganded Gi-activating GPCRs bind inactive heterotrimeric G-protein Gi (in G alpha (i) signalling events)

Members (sub-pathways included) (347): 1175, 1177, 1188, 1190, 2182, 2213, 3860, 3877, 3879, 3884, 3902, 5585, ACKR1, ACKR2, ACKR3, ACKR4, ADORA1, ADORA2A, ADORA2B, ADORA3, ADRA1A, ADRA1B, ADRA1D, ADRA2A, ADRA2B, ADRA2C, ADRB1, ADRB2, ADRB3, AGT, AGTR1, AGTR2, ANXA1, APLN, APLNR, APP, AVP, AVPR1A, AVPR1B, AVPR2, BDKRB1, BDKRB2, BRS3, C3, C3AR1, C5, C5AR1, C5AR2, CCK, CCKAR, CCKBR, CCL1, CCL11, CCL13, CCL16, CCL17, CCL19, CCL2, CCL20, CCL21, CCL22, CCL23, CCL25, CCL27, CCL28, CCL3, CCL3L1, CCL4, CCL5, CCL7, CCR1, CCR10, CCR2, CCR3, CCR4, CCR5, CCR6, CCR7, CCR8, CCR9, CCRL2, CGA, CHRM1, CHRM2, CHRM3, CHRM4, CHRM5, CMKLR1, CNR1, CNR2, CORT, CX3CL1, CX3CR1, CXCL1, CXCL10, CXCL11, CXCL12, CXCL13, CXCL16, CXCL2, CXCL3, CXCL5, CXCL6, CXCL8, CXCL9, CXCR1, CXCR2, CXCR3, CXCR4, CXCR5, CXCR6, CYSLTR1, CYSLTR2, DRD1, DRD2, DRD3, DRD4, DRD5, ECE1, ECE2, EDN1, EDN2, EDN3, EDNRA, EDNRB, F2, F2R, F2RL1, F2RL2, F2RL3, FFAR1, FFAR2, FFAR3, FFAR4, FPR1, FPR2, FPR3, FSHB, FSHR, GAL, GALR1, GALR2, GALR3, GHRL, GHSR, GNRH1, GNRH2, GNRHR, GNRHR2, GPBAR1, GPER1, GPHA2, GPHB5, GPR132, GPR143, GPR17, GPR18, GPR183, GPR31, GPR35, GPR37, GPR37L1, GPR39, GPR4, GPR55, GPR65, GPR68, GRP, GRPR, HCAR1, HCAR2, HCAR3, HCRT, HCRTR1, HCRTR2, HEBP1, HRH1, HRH2, HRH3, HRH4, HTR1A, HTR1B, HTR1D, HTR1E, HTR1F, HTR2A, HTR2B, HTR2C, HTR4, HTR5A, HTR6, HTR7, INSL3, INSL5, KEL, KISS1, KISS1R, KNG1, LHB, LHCGR, LPAR1, LPAR2, LPAR3, LPAR4, LPAR5, LPAR6, LTB4R, LTB4R2, MAS1, MC1R, MC2R, MC3R, MC4R, MC5R, MCHR1, MCHR2, MLN, MLNR, MRGPRD, MTNR1A, MTNR1B, NLN, NMB, NMBR, NMS, NMU, NMUR1, NMUR2, NPB, NPBWR1, NPBWR2, NPFF, NPFFR1, NPFFR2, NPS, NPSR1, NPW, NPY, NPY1R, NPY2R, NPY4R, NPY5R, NTS, NTSR1, NTSR2, OPN1LW, OPN1MW, OPN1SW, OPN3, OPN4, OPN5, OPRD1, OPRK1, OPRL1, OPRM1, OXER1, OXGR1, OXT, OXTR, P2RY1, P2RY10, P2RY11, P2RY12, P2RY13, P2RY14, P2RY2, P2RY4, P2RY6, PDYN, PENK, PF4, PLPPR1, PLPPR2, PLPPR3, PLPPR4, PLPPR5, PMCH, PNOC, POMC, PPBP, PPY, PRLH, PRLHR, PROK1, PROK2, PROKR1, PROKR2, PSAP, PTAFR, PTGDR, PTGDR2, PTGER1, PTGER2, PTGER3, PTGER4, PTGFR, PTGIR, PYY, QRFP, QRFPR, RGR, RHO, RLN2, RLN3, RNR2, RRH, RXFP1, RXFP2, RXFP3, RXFP4, S1PR1, S1PR2, S1PR3, S1PR4, S1PR5, SAA1, SST, SSTR1, SSTR2, SSTR3, SSTR4, SSTR5, SUCNR1, TAAR1, TAAR2, TAAR3P, TAAR5, TAAR6, TAAR8, TAAR9, TAC1, TAC3, TACR1, TACR2, TACR3, TBXA2R, TRH, TRHR, TSHB, TSHR, UTS2, UTS2B, UTS2R, XCL1, XCL2, XCR1, XK